# hsa-miR-7111-5p

Organism: Mus musculus
Source: miRTarBase
Content: experimentally tested microRNA to target interactions; genes are those of the organism named

Weak evidence from HITS-CLIP聽, PMID 24038734 (2):
Ago2, Hhip
